L-arginine biosynthesis in Saccharomyces cerevisiae (strain Lalvin EC1118 / Prise de mousse) (Baker's yeast)

Class: Amino-acid biosynthesis

Sub-pathway: L-ornithine and N-acetyl-L-glutamate from L-glutamate and N(2)-acetyl-L-ornithine (cyclic)
Step 1 of 1: Arginine biosynthesis bifunctional protein ArgJ, mitochondrial, gene ARG7, UniProt C8ZER4, EC 2.3.1.35, 2.3.1.1
  N(2)-acetyl-L-ornithine + L-glutamate = N-acetyl-L-glutamate + L-ornithine [RHEA:15349]
  L-glutamate + acetyl-CoA = N-acetyl-L-glutamate + CoA + H(+) [RHEA:24292]
  Location: Mitochondrion matrix
  Function: Catalyzes two activities which are involved in the cyclic version of arginine biosynthesis: the synthesis of acetylglutamate from glutamate and acetyl-CoA, and of ornithine by transacetylation between acetylornithine and glutamate.
  Evidence for the pathway: by sequence model

Sub-pathway: N(2)-acetyl-L-ornithine from L-glutamate
Step 1 of 4: Arginine biosynthesis bifunctional protein ArgJ, mitochondrial, gene ARG7, UniProt C8ZER4, EC 2.3.1.35, 2.3.1.1
  N(2)-acetyl-L-ornithine + L-glutamate = N-acetyl-L-glutamate + L-ornithine [RHEA:15349]
  L-glutamate + acetyl-CoA = N-acetyl-L-glutamate + CoA + H(+) [RHEA:24292]
  Location: Mitochondrion matrix
  Evidence for the pathway: by sequence model
